Pathway: NAD(+) biosynthesis
Organism: Tropheryma whipplei (strain TW08/27) (Whipple's bacillus)

Class: Cofactor biosynthesis

Sub-pathway: deamido-NAD(+) from nicotinate D-ribonucleotide
Step 1 of 1: Probable nicotinate-nucleotide adenylyltransferase, gene nadD (TW296), UniProt Q83I10, EC 2.7.7.18
  nicotinate beta-D-ribonucleotide + ATP + H(+) = deamido-NAD(+) + diphosphate [RHEA:22860]
  Evidence for the pathway: by sequence model

Sub-pathway: NAD(+) from deamido-NAD(+) (ammonia route)
Step 1 of 1: NH(3)-dependent NAD(+) synthetase, gene nadE (TW365), UniProt Q83HW8, EC 6.3.1.5
  deamido-NAD(+) + NH4(+) + ATP = AMP + diphosphate + NAD(+) + H(+) [RHEA:21188]
  Function: Catalyzes the ATP-dependent amidation of deamido-NAD to form NAD. Uses ammonia as a nitrogen source.
  Evidence for the pathway: by sequence model
